MNXR163741: 8beta-hydroxygermacra-1(10),4,11(13)-trien-12-oate,[reduced NADPH---hemoprotein reductase]:oxygen oxidoreductase (6alpha-hydroxylating)

Reaction: 8beta-hydroxygermacra-1(10),4,11(13)-trien-12-oate (MNXM147885) + [Reduced NADPH---hemoprotein reductase] (MNXM728239) + O2 (MNXM735438) = [Oxidized NADPH---hemoprotein reductase] (MNXM729103) + 6alpha,8beta-hydroxygermacra-1(10),4,11(13)-trien-12-oate (MNXM746733) + H2O (WATER)
Not balanced or not checked.
Compounds:
- 8beta-hydroxygermacra-1(10),4,11(13)-trien-12-oate (MNXM147885; chebi:142464), C15H21O3, charge -1, SMILES C=C(C(=O)[O-])[C@H]1C/C=C(\C)CC/C=C(\C)C[C@H]1O
- [Reduced NADPH---hemoprotein reductase] (MNXM728239; keggC:C03024)
- O2 (MNXM735438; chebi:15379), O2, charge 0, SMILES O=O
- [Oxidized NADPH---hemoprotein reductase] (MNXM729103; keggC:C03161)
- 6alpha,8beta-hydroxygermacra-1(10),4,11(13)-trien-12-oate (MNXM746733; chebi:142466), C15H21O4, charge -1, SMILES C=C(C(=O)[O-])[C@H]1[C@H](O)/C=C(\C)CC/C=C(\C)C[C@H]1O
- H2O (WATER; mnx:WATER), H2O, charge 0, SMILES [H]O[H]
EC numbers: 1.14.14.169 (eupatolide synthase)

The same reaction in each source database:
- KEGG R12267 (8beta-hydroxygermacra-1(10),4,11(13)-trien-12-oate,[reduced NADPH---hemoprotein reductase]:oxygen oxidoreductase (6alpha-hydroxylating)): 8beta-Hydroxygermacrene A acid + [Reduced NADPH---hemoprotein reductase] + Oxygen <=> 6alpha,8beta-Dihydroxygermacra-1(10),4,11(13)-trien-12-oate + [Oxidized NADPH---hemoprotein reductase] + H2O
